Left side:
- a neolactoside nLc6Cer [β-D-Gal-(1→4)-β-D-GlcNAc-(1→3)-β-D-Gal-(1→4)-β-D-GlcNAc-(1→3)-β-D-Gal-(1→4)-β-D-Glc-Cer]: CHEBI:90357; formula C44H73N3O33R2, charge 0; SMILES *C(=O)N[C@@H](CO[C@@H]1O[C@H](CO)[C@@H](O[C@@H]2O[C@H](CO)[C@H](O)[C@H](O[C@@H]3O[C@H](CO)[C@@H](O[C@@H]4O[C@H](CO)[C@H](O)[C@H](O[C@@H]5O[C@H](CO)[C@@H](O[C@@H]6O[C@H](CO)[C@H](O)[C@H](O)[C@H]6O)[C@H](O)[C@H]5NC(C)=O)[C@H]4O)[C@H](O)[C@H]3NC(C)=O)[C@H]2O)[C@H](O)[C@H]1O)[C@@H](*)O
- GDP-beta-L-fucose [GDP-β-L-fucose(2−)]: CHEBI:57273; formula C16H23N5O15P2, charge -2; SMILES C[C@@H]1O[C@H](OP(=O)([O-])OP(=O)([O-])OC[C@H]2O[C@@H](n3cnc4c(=O)[nH]c(N)nc43)[C@H](O)[C@@H]2O)[C@@H](O)[C@H](O)[C@@H]1O
Right side:
- beta-D-galactosyl-(1->4)-N-acetyl-beta-D-glucosaminyl-(1->3)-beta-D-galactosyl-(1->4)-[alpha-L-fucosyl-(1->3)]-N-acetyl-beta-D-glucosaminyl-(1->3)-beta-D-galactosyl-(1->4)-beta-D-glucosyl-(1<->1')-ceramide [β-D-Gal-(1→4)-β-D-GlcNAc-(1→3)-β-D-Gal-(1→4)-[α-L-Fuc-(1→3)]-β-D-GlcNAc-(1→3)-β-D-Gal-(1→4)-β-D-Glc-Cer]: CHEBI:90358; formula C50H83N3O37R2, charge 0; SMILES *C(=O)N[C@@H](CO[C@@H]1O[C@H](CO)[C@@H](O[C@@H]2O[C@H](CO)[C@H](O)[C@H](O[C@@H]3O[C@H](CO)[C@@H](O[C@@H]4O[C@H](CO)[C@H](O)[C@H](O[C@@H]5O[C@H](CO)[C@@H](O[C@@H]6O[C@H](CO)[C@H](O)[C@H](O)[C@H]6O)[C@H](O)[C@H]5NC(C)=O)[C@H]4O)[C@H](O[C@@H]4O[C@@H](C)[C@@H](O)[C@@H](O)[C@@H]4O)[C@H]3NC(C)=O)[C@H]2O)[C@H](O)[C@H]1O)[C@@H](*)O
- GDP [GDP(3−)]: CHEBI:58189; formula C10H12N5O11P2, charge -3; SMILES Nc1nc2c(ncn2[C@@H]2O[C@H](COP(=O)([O-])OP(=O)([O-])[O-])[C@@H](O)[C@H]2O)c(=O)[nH]1
- H(+) [hydron]: CHEBI:15378; formula H, charge 1; SMILES [H+]
Reaction SMILES (left to right): *C(=O)N[C@@H](CO[C@@H]1O[C@H](CO)[C@@H](O[C@@H]2O[C@H](CO)[C@H](O)[C@H](O[C@@H]3O[C@H](CO)[C@@H](O[C@@H]4O[C@H](CO)[C@H](O)[C@H](O[C@@H]5O[C@H](CO)[C@@H](O[C@@H]6O[C@H](CO)[C@H](O)[C@H](O)[C@H]6O)[C@H](O)[C@H]5NC(C)=O)[C@H]4O)[C@H](O)[C@H]3NC(C)=O)[C@H]2O)[C@H](O)[C@H]1O)[C@@H](*)O.C[C@@H]1O[C@H](OP(=O)([O-])OP(=O)([O-])OC[C@H]2O[C@@H](N3/C=N\C4=C3N=C(N)NC4=O)[C@H](O)[C@@H]2O)[C@@H](O)[C@H](O)[C@@H]1O>>*C(=O)N[C@@H](CO[C@@H]1O[C@H](CO)[C@@H](O[C@@H]2O[C@H](CO)[C@H](O)[C@H](O[C@@H]3O[C@H](CO)[C@@H](O[C@@H]4O[C@H](CO)[C@H](O)[C@H](O[C@@H]5O[C@H](CO)[C@@H](O[C@@H]6O[C@H](CO)[C@H](O)[C@H](O)[C@H]6O)[C@H](O)[C@H]5NC(C)=O)[C@H]4O)[C@H](O[C@@H]4O[C@@H](C)[C@@H](O)[C@@H](O)[C@@H]4O)[C@H]3NC(C)=O)[C@H]2O)[C@H](O)[C@H]1O)[C@@H](*)O.NC1=NC2=C(N=CN2[C@@H]2O[C@H](COP(=O)([O-])OP(=O)([O-])[O-])[C@@H](O)[C@H]2O)C(=O)N1.[H+]
Status: approved, chemically balanced.

Enzymes curated in Swiss-Prot (9 proteins, 5 organisms):
- Homo sapiens (Human): FUT6, 4-galactosyl-N-acetylglucosaminide 3-alpha-L-fucosyltransferase FUT6 (P51993; physiological direction left-to-right; experimental; PMID:17604274); FUT5, 4-galactosyl-N-acetylglucosaminide 3-alpha-L-fucosyltransferase FUT5 (Q11128; physiological direction left-to-right; experimental; PMID:17604274, PMID:7721776)
- Gorilla gorilla gorilla (Western lowland gorilla): FUT6, 4-galactosyl-N-acetylglucosaminide 3-alpha-L-fucosyltransferase FUT6 (Q8HYJ6; physiological direction left-to-right; by similarity); FUT5, 4-galactosyl-N-acetylglucosaminide 3-alpha-L-fucosyltransferase FUT5 (Q8HYJ7; physiological direction left-to-right; by similarity)
- Hylobates lar (Lar gibbon) (White-handed gibbon): FUT5, 4-galactosyl-N-acetylglucosaminide 3-alpha-L-fucosyltransferase FUT5 (Q8HYJ3; physiological direction left-to-right; by similarity)
- Pan troglodytes (Chimpanzee): FUT5, 4-galactosyl-N-acetylglucosaminide 3-alpha-L-fucosyltransferase FUT5 (P56433; physiological direction left-to-right; by similarity); FUT6, 4-galactosyl-N-acetylglucosaminide 3-alpha-L-fucosyltransferase FUT6 (P56434; physiological direction left-to-right; by similarity)
- Pongo pygmaeus (Bornean orangutan): FUT5, 4-galactosyl-N-acetylglucosaminide 3-alpha-L-fucosyltransferase FUT5 (Q8HYJ4; physiological direction left-to-right; by similarity); FUT6, 4-galactosyl-N-acetylglucosaminide 3-alpha-L-fucosyltransferase FUT6 (Q9GKU6; physiological direction left-to-right; by similarity)

Literature: PMID:17604274, PMID:7721776

These participants make up RHEA:48364: a neolactoside nLc6Cer + GDP-beta-L-fucose = beta-D-galactosyl-(1->4)-N-acetyl-beta-D-glucosaminyl-(1->3)-beta-D-galactosyl-(1->4)-[alpha-L-fucosyl-(1->3)]-N-acetyl-beta-D-glucosaminyl-(1->3)-beta-D-galactosyl-(1->4)-beta-D-glucosyl-(1<->1')-ceramide + GDP + H(+)
General form of 1 reaction(s):
- a neolactoside nLc6Cer(d18:1(4E)) + GDP-beta-L-fucose = a neolactoside III(3)-alpha-Fuc-nLc6Cer(d18:1(4E)) + GDP + H(+) (RHEA:48336)
